MNXR162822: Triacylglycerol acylhydrolase (16:1(9Z)/20:4(5Z,8Z,11Z,14Z)/16:1(9Z))

Reaction: 1,2-Diacyl-sn-glycerol(16:1(9Z)/20:4(5Z,8Z,11Z,14Z)) (MNXM1091528) + (9Z)-hexadecenoate (MNXM1107900) = Triacylglycerol (16:1(9Z)/20:4(5Z,8Z,11Z,14Z)/16:1(9Z)) (MNXM1094200) + H2O (WATER)
Not balanced or not checked.
Compounds:
- 1,2-Diacyl-sn-glycerol(16:1(9Z)/20:4(5Z,8Z,11Z,14Z)) (MNXM1091528; biggM:12dgr1619Z204n6)
- (9Z)-hexadecenoate (MNXM1107900; chebi:32372), C16H29O2, charge -1, SMILES CCCCCC/C=C\CCCCCCCC(=O)[O-]
- Triacylglycerol (16:1(9Z)/20:4(5Z,8Z,11Z,14Z)/16:1(9Z)) (MNXM1094200; biggM:tag1619Z204n61619Z)
- H2O (WATER; mnx:WATER), H2O, charge 0, SMILES [H]O[H]

The same reaction in each source database:
- BiGG TAGAH_HDE_ARA_HDE_c (Triacylglycerol acylhydrolase (16:1(9Z)/20:4(5Z,8Z,11Z,14Z)/16:1(9Z))): H+ + Hexadecenoate (n-C16:1) + 1,2-Diacyl-sn-glycerol(16:1(9Z)/20:4(5Z,8Z,11Z,14Z)) = H2O H2O + Triacylglycerol (16:1(9Z)/20:4(5Z,8Z,11Z,14Z)/16:1(9Z))
